Organism: Rhodopseudomonas palustris (strain HaA2)

Sub-pathway: S-adenosyl-L-methionine from L-methionine
Step 1 of 1: S-adenosylmethionine synthase, gene metK (RPB_1588), UniProt Q2IZR2, EC 2.5.1.6
  L-methionine + ATP + H2O = S-adenosyl-L-methionine + phosphate + diphosphate [RHEA:21080]
  Cofactors: Mg(2+), K(+)
  Location: Cytoplasm
  Evidence for the pathway: by sequence model

Pathway: S-adenosyl-L-methionine biosynthesis (amino-acid biosynthesis) in Rhodopseudomonas palustris (strain HaA2).
